# hsa-miR-548at-5p

Organism: Homo sapiens
Source: DIANA-TarBase

Experimentally supported targets (33):
ITGB8, ARL10, KIAA0040, SIRT1, AHRR, BAG5, TMED7, FNDC3B, HAUS1, TNRC6A, E2F7, GFPT1, LIN52, LIPA, TMEM181, RAP1A, STYX, TMEM214, NKIRAS1, PKD2, RHBDF2, PNPLA8, WNK1, STOM, ADAM17,
EMC1, OAS2, TMOD3, KLHL36, ARFGEF2, SQLE, PEX13, APOBEC3B
